Pathway figure: Cell cycle pathway in HER2 subtype with prognostic implications
Paper: Prognostic Significance of WWOX/HIF1A Ratio in Cancer Subtypes: Insights into Metabolism, ECM, and EMT. Izabela Baryła, et al. Biology (Basel). 2025 Sep;14(9). PMC12467568, F7
Text mining of the figure suggests these Homo sapiens genes: DDX11, ATRX, ESCO1, NIPBL, RAD21, STAG2, STAG1, MAU2, WAPL, SMAD2, SMAD3, SMAD4, MDM2, SKP2, MAL, TRIP13, KNL1, APC, BUB3, CDC20, PCNA, CDC25A, CDK2, CDK7, TICRR, MTBP, CDC45, CD6, E2F1, CDC7

Caption: Cell cycle pathway in HER2 subtype with prognostic implications. The cell cycle pathway is differentially expressed in the HER2 breast cancer subtype, stratifying prognosis based on the WWOX/HIF1A ratio. Yellow indicates good prognosis, pink represents poor prognosis, and green indicates genes with unchanged expression
